Melibiose Utilization

A scenario is the conversion of a defined substrate into a defined product. Each reaction list is pooled over the scenarios named above it and their alternative paths, so a single conversion may use only some of its reactions.

Scenario: Melibiose to Galactose and Glucose
  H2O + Melibiose => D-Glucose + Galactose (EC 3.2.1.22)